Pathway figure: Diminished nuclear RNA decay upon Salmonella infection upregulates antibacterial noncoding RNAs
Paper: Diminished nuclear RNA decay upon Salmonella infection upregulates antibacterial noncoding RNAs. Katsutoshi Imamura, et al. EMBO J. 2018 Jul 2;37(13):e97723. PMC6028032, Figure 6
Candidate Homo sapiens genes, from OCR of the figure and alias matching: MTREX, ZCCHC8, RBM7, EXOSC10

Caption: In noninfected conditions, unstable nuclear ncRNAs are degraded by the NEXT‐RNA exosome pathway. Upon infection, loss of MTR4 and RRP6 ensues and decreases unstable nuclear ncRNA turnover, resulting in the subsequent upregulation of the immune response through transcriptional activation of downstream target genes.
